EC 1.11.1.16: versatile peroxidase (BRENDA) (part 2 of 5)

Moreira, P.R.; Almeida-Vara, E.; Malcata, F.X.; Duarte, J.C. Lignin transformation by a versatile peroxidase from a novel Bjerkandera sp. strain (2007), Int. Biodeter. Biodegrad., 59, 234-238.
Organisms: Bjerkandera sp.
Substrates and products: lignin + H2O2 -> ? + H2O (lignin fraction from straw pulpin, versatile peroxidase reacts with soluble lignin fragments in the absence of added mediators, most probably causing extensive polymerisation of high and intermediate fractions of lignin, and an increase of the small-molecular-mass lignin fraction)
Application: analysis (detection and quantification of soluble lignin transformation by measuring changes in the true colour of the system solution); paper production (versatile peroxidase reacts with soluble lignin fragments in the absence of added mediators, most probably causing extensive polymerisation of high and intermediate fractions of lignin, and an increase of the small-molecular-mass lignin fraction)

Tinoco, R.; Verdin, J.; Vazquez-Duhalt, R. Role of oxidizing mediators and tryptophan 172 in the decoloration of industrial dyes by the versatile peroxidase from Bjerkandera adusta (2007), J. Mol. Catal. B, 46, 1-7.
Organisms: Bjerkandera adusta
Substrates and products: enzyme is able to decolorize 27 out of 41 industrial dyes tested; Reactive Black 5 + H2O2 -> ? + H2O; Reactive Blue 38 + H2O2 -> ? + H2O; Reactive Blue 72 + H2O2 -> ? + H2O; Reactive Violet 5 + H2O2 -> ? + H2O
Metals and ions: Manganese (oxidation of Mn(II) to Mn(III), presence of manganese in the reaction mixture with industrial dyes does not enhance the decoloration rate)
Inhibitors (-): N-bromosuccinimide (modification of tryptophan residues by N-bromosuccinimide drastically reduces the Mn(II)-independent activity and dye decoloration, while Mn(II)-dependent activity is maintained. Effect is not reversed by addition of mediators)
KM: 0.0068 mM for H2O2 (pH 4.0, cosubstrate Reactive Blue 72); 0.0075 mM for H2O2 (pH 4.0, cosubstrate Reactive Blue 38); 0.0079 mM for H2O2 (pH 4.0, cosubstrate Reactive Black 5); 0.0109 mM for H2O2 (pH 4.0, cosubstrate Reactive Violet 5); 0.022 mM for Reactive Black 5 (pH 4.0); 0.027 mM for Reactive Blue 72 (pH 4.0); 0.047 mM for Reactive Violet 5 (pH 4.0); 0.089 mM for Reactive Blue 38 (pH 4.0)
kcat: 4.8 s-1 for Reactive Black 5 (pH 4.0); 10 s-1 for Reactive Blue 72 (pH 4.0); 16.9 s-1 for Reactive Violet 5 (pH 4.0); 19.8 s-1 for Reactive Blue 38 (pH 4.0)

Ruiz-Duenas, F.J.; Pogni, R.; Morales, M.; Giansanti, S.; Mate, M.J.; Romero, A.; Martinez, M.J.; Basosi, R.; Martinez, A.T. Protein radicals in fungal versatile peroxidase: catalytic tryptophan radical in both compound I and compound II and studies on W164Y, W164H, and W164S variants (2009), J. Biol. Chem., 284, 7986-7994.
Organisms: Pleurotus eryngii
Protein: vpl2 (O94753)
Substrates and products: Mn2+ + H2O2 -> ?; Reactive Black 5 + H2O2 -> ?; veratryl alcohol + H2O2 + H+ -> veratraldehyde + H2O
KM: 0.0034 mM for Reactive Black 5 (native recombinant enzyme); 0.0049 mM for Reactive Black 5 (mutant enzyme R257A/A260F); 0.076 mM for Mn2+ (mutant enzyme W164Y/R257A/A260F); 0.078 mM for Mn2+ (mutant enzyme W164Y); 0.11 mM for Mn2+ (mutant enzyme W164S); 0.133 mM for Mn2+ (mutant enzyme W164H); 0.15 mM for Mn2+ (mutant enzyme R257A/A260F); 4.13 mM for veratryl alcohol (native recombinant enzyme); 13.5 mM for veratryl alcohol (mutant enzyme R257A/A260F)
kcat: 5.5 s-1 for Reactive Black 5 (native recombinant enzyme); 9.1 s-1 for Reactive Black 5 (mutant enzyme R257A/A260F); 9.5 s-1 for veratryl alcohol (native recombinant enzyme); 17.9 s-1 for veratryl alcohol (mutant enzyme R257A/A260F); 164 s-1 for Mn2+ (mutant enzyme W164Y); 207 s-1 for Mn2+ (mutant enzyme R257A/A260F); 207 s-1 for Mn2+ (mutant enzyme W164S); 216 s-1 for Mn2+ (mutant enzyme W164Y/R257A/A260F); 275 s-1 for Mn2+ (native recombinant enzyme); 328 s-1 for Mn2+ (mutant enzyme W164H)
kcat/KM: 1.3 mM-1 s-1 for veratryl alcohol (mutant enzyme R257A/A260F); 2.3 mM-1 s-1 for veratryl alcohol (native recombinant enzyme); 1380 mM-1 s-1 for Mn2+ (mutant enzyme R257A/A260F); 1520 mM-1 s-1 for Mn2+ (native recombinant enzyme); 1610 mM-1 s-1 for Reactive Black 5 (native recombinant enzyme); 1900 mM-1 s-1 for Reactive Black 5 (mutant enzyme R257A/A260F); 1900 mM-1 s-1 for Mn2+ (mutant enzyme W164S); 2110 mM-1 s-1 for Mn2+ (mutant enzyme W164Y); 2470 mM-1 s-1 for Mn2+ (mutant enzyme W164H); 2850 mM-1 s-1 for Mn2+ (mutant enzyme W164Y/R257A/A260F)
Variants: R257A/A260F (site-directed mutagenesis); W164H (site-directed mutagenesis, substitution of Trp-164 by a histidine, serine, or tyrosine residues causes a complete loss of activity on veratryl alcohol and Reactive Black 5); W164S (site-directed mutagenesis, substitution of Trp-164 by a histidine, serine, or tyrosine residues causes a complete loss of activity on veratryl alcohol and Reactive Black 5); W164Y (site-directed mutagenesis, substitution of Trp-164 by a histidine, serine, or tyrosine residues causes a complete loss of activity on veratryl alcohol and Reactive Black 5); W164Y/R257A/A260F (site-directed mutagenesis, substitution of Trp-164 by a histidine, serine, or tyrosine residues causes a complete loss of activity on veratryl alcohol and Reactive Black 5)
Crystal structure: mutant enzyme W164Y, sitting-drop vapor diffusion method, resolution 1.94 A
Cloning: expression in Escherichia coli W3110
Purification: resource-Q chromatography
Names used: versatile peroxidase

Ruiz-Duenas, F.J.; Morales, M.; Garcia, E.; Miki, Y.; Martinez, M.J.; Martinez, A.T. Substrate oxidation sites in versatile peroxidase and other basidiomycete peroxidases (2009), J. Exp. Bot., 60, 441-452.
Organisms: Pleurotus eryngii
Protein: vpl2 (O94753)
Substrates and products: Mn2+ + H2O2 -> Mn3+ + H2O (the Mn2+-binding site in versatile peroxidase is formed by the side-chains of Glu36, Glu40, and Asp175 located in front of the internal (i.e. more distant from the main haem access-channel) propionate of haem, and connected to the solvent by a narrow access-channel that presents a variable geometry during catalysis); versatile peroxidase is able to oxidize typical substrates of other peroxidases, these ยhybridย properties are due to the coexistence in a single protein of different catalytic sites reminiscent of those present in the other basidiomycete peroxidase families; Reactive Black 5 + H2O2 -> ? (versatile peroxidase activity on Reactive Black 5 is eliminated by the R257D mutation); veratryl alcohol + H2O2 + H+ -> veratraldehyde + H2O (a solvent-exposed tryptophan is the catalytically-active residue in veratryl alcohol oxidation, initiating an electron transfer pathway to haem)
Variants: A260F/R257A (site-directed mutagenesis); R257D (versatile peroxidase activity on Reactive Black 5 is eliminated by the R257D mutation)
Application: degradation (versatile peroxidase presents particular interest due to its catalytic versatility including the degradation of compounds that other peroxidases are not able to oxidize directly, versatile peroxidase versatility permits its application in Mn3+-mediated or Mn-independent reactions on both low and high redox-potential aromatic substrates and dyes, versatile peroxidase can be used to reoxidize Mn-containing polyoxometalates, which are efficient oxidizers in paper pulp delignification)
Names used: versatile peroxidase

Marques, G.; Gamelas, J.A.; Ruiz-Duenas, F.J.; del Rio, J.C.; Evtuguin, D.V.; Martinez, A.T.; Gutierrez, A. Delignification of eucalypt kraft pulp with manganese-substituted polyoxometalate assisted by fungal versatile peroxidase (2010), Biores. Technol., 101, 5935-5940.
Organisms: Pleurotus eryngii
Substrates and products: manganese(II)-substituted polyoxometalate + H2O2 -> manganese(III)-substituted polyoxometalate + H2O2
Cofactors: heme
Activators (+): H2O2
KM: 6.4 mM for manganese(II)-substituted polyoxometalate (in 0.1 M sodium tartrate, pH 5.0, at 20°C)
kcat: 47 s-1 for manganese(II)-substituted polyoxometalate (in 0.1 M sodium tartrate, pH 5.0, at 20°C)
kcat/KM: 7.36 mM-1 s-1 for manganese(II)-substituted polyoxometalate (in 0.1 M sodium tartrate, pH 5.0, at 20°C)
Purification: Resource-Q column chromatography
Renaturation: using 0.15 M urea, 5 mM Ca2+, 0.02 mM hemin, a 4:1 oxidized-glutathione/reduced-glutathione ratio and 0.1 mg/ml protein at pH 9.5

Taboada-Puig, R.; Lu-Chau, T.A.; Moreira, M.T.; Feijoo, G.; Lema, J.M. Activation of Kraft lignin by an enzymatic treatment with a versatile peroxidase from Bjerkandera sp. R1 (2013), Appl. Biochem. Biotechnol., 169, 1262-1278.
Organisms: Bjerkandera sp., Bjerkandera sp. R1
Substrates and products: lignin + H2O2 substrate Kraft lignin. The highest production of radicals with minimal loss of activity, is obtained by using an enzyme dose of 15 U/g, with a continuous addition of H2O2 during 1 h. Enzymatically generated Mn(III)-malonate is able to activate lignin; products: ? + H2O [Bjerkandera sp., Bjerkandera sp. R1]
Source tissue: culture medium [Bjerkandera sp.]
Application: analysis evaluation of the effect of enzyme dosage, incubation time, and H2O2 addition profile on lignin activation by quantifying the phenoxy radicals formed using electron paramagnetic resonance spectroscopy. At optimal conditions, i.e. dose of 15 /g and continuous addition of H2O2, the content of phenoxy radicals is doubled as compared with an untreated control [Bjerkandera sp.]; synthesis evaluation of the effect of enzyme dosage, incubation time, and H2O2 addition profile on lignin activation by quantifying the phenoxy radicals formed using electron paramagnetic resonance spectroscopy. At optimal conditions, i.e. dose of 15 /g and continuous addition of H2O2, the content of phenoxy radicals is doubled as compared with an untreated control [Bjerkandera sp.]

Santos, A.; Mendes, S.; Brissos, V.; Martins, L. New dye-decolorizing peroxidases from Bacillus subtilis and Pseudomonas putida MET94: towards biotechnological applications (2013), Appl. Microbiol. Biotechnol., 98, 2053-2065.
Organisms: Pseudomonas putida, Pseudomonas putida MET94
Substrates and products: 2 Mn2+ + H2O2 + 2 H+ -> 2 Mn3+ + 2 H2O [Pseudomonas putida]; 2,2'-azino-bis(3-ethylbenzothiazoline-6-sulfonic acid) + H2O2 -> ? + H2O [Pseudomonas putida, Pseudomonas putida MET94]; acetosyringone + H2O2 + H+ -> oxidized acetosyringone + H2O [Pseudomonas putida]; Acid Blue 62 + H2O2 + H+ -> oxidized Acid Blue 62 + H2O [Pseudomonas putida]; guaiacol + H2O2 + H+ -> oxidized guaiacol + H2O [Pseudomonas putida, Pseudomonas putida MET94]; Mordant Black 9 + H2O2 + H+ -> oxidized Mordant Black 9 + H2O [Pseudomonas putida]; no substrates: Fe2+, veratryl alcohol [Pseudomonas putida, Pseudomonas putida MET94]; Reactive Blue 5 + H2O2 + H+ -> oxidized Reactive Blue 5 + H2O [Pseudomonas putida, Pseudomonas putida MET94]; syringaldehyde + H2O2 + H+ -> oxidized syringaldehyde + H2O [Pseudomonas putida, Pseudomonas putida MET94]
Cofactors: heme (enzyme shows the typical Soret band, heme content is 0.5 mol per mol of protein) [Pseudomonas putida]
KM: 0.03 mM for Acid Blue 62 (pH 5, 25°C) [Pseudomonas putida]; 0.035 mM for guaiacol (pH 5, 25°C) [Pseudomonas putida]; 0.035 mM for acetosyringone (pH 5, 25°C) [Pseudomonas putida]; 0.04 mM for Reactive Blue 5 (pH 5, 25°C) [Pseudomonas putida]; 0.048 mM for syringaldehyde (pH 5, 25°C) [Pseudomonas putida]; 0.079 mM for H2O2 (pH 5, 25°C) [Pseudomonas putida]; 0.123 mM for Mn2+ (pH 5, 25°C) [Pseudomonas putida]; 0.32 mM for Mordant black 9 (pH 5, 25°C) [Pseudomonas putida]; 2.5 mM for 2,2'-azino-bis(3-ethylbenzothiazoline-6-sulfonic acid) (pH 5, 25°C) [Pseudomonas putida]
kcat/KM: 1.2 mM-1 s-1 for syringaldehyde (pH 5, 25°C) [Pseudomonas putida]; 2.4 mM-1 s-1 for acetosyringone (pH 5, 25°C) [Pseudomonas putida]; 3.4 mM-1 s-1 for guaiacol (pH 5, 25°C) [Pseudomonas putida]; 50 mM-1 s-1 for Mordant black 9 (pH 5, 25°C) [Pseudomonas putida]; 52 mM-1 s-1 for Mn2+ (pH 5, 25°C) [Pseudomonas putida]; 180 mM-1 s-1 for H2O2 (pH 5, 25°C) [Pseudomonas putida]; 200 mM-1 s-1 for Reactive Blue 5 (pH 5, 25°C) [Pseudomonas putida]; 240 mM-1 s-1 for Acid Blue 62 (pH 5, 25°C) [Pseudomonas putida]
Subunits: tetramer (4 * 32000, SDS-PAGE) [Pseudomonas putida]
Molecular weight: 32000 Da (4 * 32000, SDS-PAGE) [Pseudomonas putida]; 120000 Da (gel filtration) [Pseudomonas putida]
Temperature optimum: 20-30 °C [Pseudomonas putida]
Cloning: expression in Escherichia coli [Pseudomonas putida]

Garcia-Ruiz, E.; Gonzalez-Perez, D.; Ruiz-Duenas, F.J.; Martinez, A.T.; Alcalde, M. Directed evolution of a temperature-, peroxide- and alkaline pH-tolerant versatile peroxidase (2012), Biochem. J., 441, 487-498.
Organisms: Pleurotus eryngii
Protein: vpl2 (O94753) (isoform Vpl2)
Substrates and products: 2 2,6-dimethoxyphenol + 2 H2O2 -> coerulignone + 2 H2O; 2 Mn2+ + 2 H+ + H2O2 -> 2 Mn3+ + 2 H2O; 2,2'-azino-bis(3-ethylbenzothiazoline-6-sulfonic acid) + H2O2 -> ? + H2O; Reactive Black 5 + H2O2 -> oxidized Reactive Black 5 + H2O
KM: 0.0066 mM for Reactive Black 5 (mutant E37K/V160A/T184M/Q202L, pH 3.5, temperature not specified in the publication); 0.007 mM for Reactive Black 5 (wild-type, pH 3.5, temperature not specified in the publication); 0.045 mM for Mn2+ (wild-type, pH 3.5, temperature not specified in the publication); 0.051 mM for H2O2 (wild-type, pH 3.5, temperature not specified in the publication); 0.056 mM for 2,2'-azino-bis(3-ethylbenzothiazoline-6-sulfonic acid) (mutant E37K/V160A/T184M/Q202L, pH 3.5, temperature not specified in the publication); 0.12 mM for Mn2+ (mutant E37K/V160A/T184M/Q202L, pH 3.5, temperature not specified in the publication); 0.2 mM for H2O2 (mutant E37K/V160A/T184M/Q202L, pH 3.5, temperature not specified in the publication); 0.54 mM for 2,2'-azino-bis(3-ethylbenzothiazoline-6-sulfonic acid) (wild-type, pH 3.5, temperature not specified in the publication); 6.5 mM for 2,6-dimethoxyphenol (mutant E37K/V160A/T184M/Q202L, pH 3.5, temperature not specified in the publication); 32 mM for 2,6-dimethoxyphenol (wild-type, pH 3.5, temperature not specified in the publication)
kcat: 10.6 s-1 for Reactive Black 5 (mutant E37K/V160A/T184M/Q202L, pH 3.5, temperature not specified in the publication); 11.8 s-1 for Reactive Black 5 (wild-type, pH 3.5, temperature not specified in the publication); 54 s-1 for Mn2+ (wild-type, pH 3.5, temperature not specified in the publication); 58 s-1 for 2,6-dimethoxyphenol (mutant E37K/V160A/T184M/Q202L, pH 3.5, temperature not specified in the publication); 75 s-1 for Mn2+ (mutant E37K/V160A/T184M/Q202L, pH 3.5, temperature not specified in the publication); 98 s-1 for 2,6-dimethoxyphenol (wild-type, pH 3.5, temperature not specified in the publication); 135 s-1 for H2O2 (wild-type, pH 3.5, temperature not specified in the publication); 220 s-1 for 2,2'-azino-bis(3-ethylbenzothiazoline-6-sulfonic acid) (wild-type, pH 3.5, temperature not specified in the publication); 365 s-1 for 2,2'-azino-bis(3-ethylbenzothiazoline-6-sulfonic acid) (mutant E37K/V160A/T184M/Q202L, pH 3.5, temperature not specified in the publication); 490 s-1 for H2O2 (mutant E37K/V160A/T184M/Q202L, pH 3.5, temperature not specified in the publication)
kcat/KM: 3.1 mM-1 s-1 for 2,6-dimethoxyphenol (wild-type, pH 3.5, temperature not specified in the publication); 9.1 mM-1 s-1 for 2,6-dimethoxyphenol (mutant E37K/V160A/T184M/Q202L, pH 3.5, temperature not specified in the publication); 410 mM-1 s-1 for 2,2'-azino-bis(3-ethylbenzothiazoline-6-sulfonic acid) (wild-type, pH 3.5, temperature not specified in the publication); 630 mM-1 s-1 for Mn2+ (mutant E37K/V160A/T184M/Q202L, pH 3.5, temperature not specified in the publication); 1190 mM-1 s-1 for Mn2+ (wild-type, pH 3.5, temperature not specified in the publication); 1600 mM-1 s-1 for Reactive Black 5 (mutant E37K/V160A/T184M/Q202L, pH 3.5, temperature not specified in the publication); 1670 mM-1 s-1 for Reactive Black 5 (wild-type, pH 3.5, temperature not specified in the publication); 2400 mM-1 s-1 for H2O2 (mutant E37K/V160A/T184M/Q202L, pH 3.5, temperature not specified in the publication); 2650 mM-1 s-1 for H2O2 (wild-type, pH 3.5, temperature not specified in the publication); 6480 mM-1 s-1 for 2,2'-azino-bis(3-ethylbenzothiazoline-6-sulfonic acid) (mutant E37K/V160A/T184M/Q202L, pH 3.5, temperature not specified in the publication)
Post-translational modification: glycoprotein (degree of glycosylation is 9%)
Variants: E37K/V160A/T184M/Q202L (mutant obtained by directed evolution, increase in activity and temperature stability); an engineered N-terminally truncated variant of mutant E37K/V160A/T184M/Q202L displays similar biochemical properties to those of the non-truncated counterpart in terms of kinetics, stability and spectroscopic features. Additional cycles of evolution raised the melting temperature by 8 degrees and significantly increased the enzyme's stability at alkaline pHs. In addition, the Km for H2O2 is enhanced up to 15fold while the catalytic efficiency is maintained, and there is an improvement in peroxide stability
Subunits: x * 35258, calculated, x * 35244, MALDI-TOF
Molecular weight: 35244 Da (x * 35258, calculated, x * 35244, MALDI-TOF); 35258 Da (x * 35258, calculated, x * 35244, MALDI-TOF)
pH optimum: 3 (wild-type); 3.5 (mutant E37K/V160A/T184M/Q202L)
Thermal stability: 58 °C (wild-type, melting temperature); 59.4 °C (mutant E37K/V160A/T184M/Q202L, melting temperature)
Cloning: expression in Saccharomyces cerevisiae
Names used: Vpl2

Sezer, M.; Santos, A.; Kielb, P.; Pinto, T.; Martins, L.O.; Todorovic, S. Distinct structural and redox properties of the heme active site in bacterial dye decolorizing peroxidase-type peroxidases from two subfamilies: resonance Raman and electrochemical study (2013), Biochemistry, 52, 3074-3084.
Organisms: Pseudomonas putida, Pseudomonas putida MET94
Crystal structure: resonance Raman and electrochemical study. In solution, enzyme shows a heterogeneous spin population, with the five-coordinated quantum mechanically mixed-spin state being the most populated in the latter. The spin population is sensitively dependent on the pH, temperature, and physical, i.e., solution versus crystal versus immobilized, state of the enzymes. The redox potential for the Fe2+/Fe3+ couple is -260 mV [Pseudomonas putida]

Ertan, H.; Siddiqui, K.S.; Muenchhoff, J.; Charlton, T.; Cavicchioli, R. Kinetic and thermodynamic characterization of the functional properties of a hybrid versatile peroxidase using isothermal titration calorimetry: Insight into manganese peroxidase activation and lignin peroxidase inhibition (2012), Biochimie, 94, 1221-1231.
Organisms: Bjerkandera adusta
Substrates and products: 3-methyl-2-benzothiazolinone hydrazone + H2O2 -> ? + H2O (enzyme has several substrate binding sites for 3-methyl-2-benzothiazolinone hydrazone, in addition to low and high affinity binding sites for Mn2+); methylene blue + H2O2 -> ? + H2O; manganese peroxidase activity is more efficient than lignin peroxidase activity, with activity increasing with increasing concentrations of Mn2+ due to a second metal binding site involved in homotropic substrate Mn2+ activation. The activation of maganese peroxidase is also accompanied by a decrease in both activation energy and substrate Mn2+ affinity
Metals and ions: Mn2+ (activity of manganese peroxidase progressively increases with concentration of Mn2+ to a maximum at about 1.8 mM, with a corresponding decrease in lignin peroxidase activity to less than 10%)
KM: 0.007 mM for methylene blue (manganese peroxidase activity, pH 4.5, 25°C); 0.013 mM for methylene blue (lignine peroxidas activity, pH 3.5, 25°C)
kcat: 0.18 s-1 for methylene blue (lignin peroxidase activity, pH 3.5, 25°C); 2.92 s-1 for methylene blue (manganese peroxidase activity, pH 4.5, 25°C)
pH optimum: 3-3.5 (lignin peroxidase activity in absence of Mn2+); 4.5 (manganese peroxidase activity)
Temperature optimum: 40 °C (lignin peroxidase activity in absence of Mn2+); 60 °C (manganese peroxidase activity)

Bao, X.; Liu, A.; Lu, X.; Li, J.J. Direct over-expression, characterization and H2O2 stability study of active Pleurotus eryngii versatile peroxidase in Escherichia coli (2012), Biotechnol. Lett., 34, 1537-1543.
Organisms: Pleurotus eryngii
Protein: vpl2 (O94753) (isoform Vpl2)
Substrates and products: 2 Mn2+ + 2 H+ + H2O2 -> 2 Mn3+ + 2 H2O; 2,2'-azino-bis(3-ethylbenzothiazoline-6-sulfonic acid) + H2O2 -> ? + H2O; Reactive Black 5 + H2O2 -> oxidized Reactive Black 5 + H2O; veratryl alcohol + H2O2 + H+ -> veratraldehyde + H2O
Inhibitors (-): H2O2 (6.4 mM, 5% loss of activity)
KM: 0.0007 mM for 2,2'-azino-bis(3-ethylbenzothiazoline-6-sulfonic acid) (pH 3.5, 25°C); 0.0048 mM for Reactive Black 5 (pH 3.5, 25°C); 0.078 mM for Mn2+ (pH 5.0, 25°C); 4.09 mM for veratryl alcohol (pH 3.0, 25°C)
kcat: 2.7 s-1 for Reactive Black 5 (pH 3.5, 25°C); 5.4 s-1 for 2,2'-azino-bis(3-ethylbenzothiazoline-6-sulfonic acid) (pH 3.5, 25°C); 6.4 s-1 for veratryl alcohol (pH 3.0, 25°C); 138 s-1 for Mn2+ (pH 5.0, 25°C)
Specific activity: 2.2 µmol/min/mg (substrate Reactive Black 5, pH 3.5, 25°C); 7.2 µmol/min/mg (substrate veratryl alcohol, pH 3.0, 25°C); 8.8 µmol/min/mg (substrate 2,2'-azino-bis(3-ethylbenzothiazoline-6-sulfonic acid), pH 3.5, 25°C); 194 µmol/min/mg (substrate Mn2+, pH 5.0, 25°C)
Cloning: expression in Escherichia coli fused to a thioredoxin-hexahistidine tag. Activity of the enzyme increases after removing the tag
Purification: recombinant protein

Contreras, E.; Urra, J.; Vasquez, C.; Palma, C. Detoxification of azo dyes mediated by cell-free supernatant culture with manganese-dependent peroxidase activity: effect of Mn2+ concentration and H2O2 dose (2012), Biotechnol. Prog., 28, 114-120.
Organisms: Phanerodontia chrysosporium, Phanerodontia chrysosporium BKM-F-1767
Substrates and products: in presence of H2O2 and Mn2+, a cell-free supernatant is capable to decolorize commercial azo dyes acid black 1 and reactive black 5, reaching efficiencies between 15 and 95%. For all assays performed with 33 microM Mn2+, the initial rate of the decolorization process is dependent on the dosage of H2O2 [Phanerodontia chrysosporium, Phanerodontia chrysosporium BKM-F-1767]
Localisation: soluble [Phanerodontia chrysosporium]
Application: degradation (in presence of H2O2 and Mn2+, a cell-free subpernatant is capable to decolorize commercial azo dyes acid black 1 and reactive black 5, reaching efficiencies between 15 and 95%. For all assays performed with 33 microM Mn2+, the initial rate of the decolorization process is dependent on the dosage of H2O2) [Phanerodontia chrysosporium]

Pozdnyakova, N.; Makarov, O.; Chernyshova, M.; Turkovskaya, O.; Jarosz-Wilkolazka, A. Versatile peroxidase of Bjerkandera fumosa: substrate and inhibitor specificity (2013), Enzyme Microb. Technol., 52, 44-53.
Organisms: Bjerkandera fumosa
Substrates and products: 2 2,6-dimethoxyphenol + 2 H2O2 -> coerulignone + 2 H2O; 2 Mn2+ + 2 H+ -> 2 Mn3+ + H2; 2,2'-azino-bis(3-ethylbenzothiazoline-6-sulfonic acid) + H2O2 -> ? + H2O; 2,7-diaminofluorene + H2O2 -> ? + H2O (during oxidation of 2,7-diaminofluorene, both with and without Mn2+, biphasic kinetics with apparent saturation in both micromolar and millimolar ranges are obtained); 4-aminobenzoic acid + H2O2 -> ? + H2O; anthracene + H2O2 -> 9,10-anthraquinone + H2O; chrysene + H2O2 -> ? + H2O; fluoranthene + H2O2 -> ? + H2O; fluorene + H2O2 -> 9-fluorenone + H2O; oxidation of substrates may occur in two ways, either directly by the enzyme or by diffusible chelated Mn3+ as an oxidizing agent; phenanthrene + H2O2 -> 9,10-phenanthrenequinone + H2O; pyrene + H2O2 -> ? + H2O; syringaldazine + H2O2 -> ?; veratryl alcohol + H2O2 + H+ -> veratraldehyde + H2O
Inhibitors (-): 2,2'-azino-bis(3-ethylbenzothiazoline-6-sulfonic acid) (substrate inhibition)
KM: 0.009 mM for 2,7-diaminofluorene (absence of Mn2+, pH 4.5, temperature not specified in the publication); 0.035 mM for syringaldazine (presence of Mn2+, pH 7.0, temperature not specified in the publication); 0.038 mM for 2,7-diaminofluorene (presence of Mn2+, pH not specified in the publication, temperature not specified in the publication); 0.063 mM for 2,6-dimethoxyphenol (presence of Mn2+, pH 7.0, temperature not specified in the publication); 0.066 mM for syringaldazine (absence of Mn2+, pH 7.0, temperature not specified in the publication); 0.304 mM for veratryl alcohol (absence of Mn2+, pH 3.0, temperature not specified in the publication); 0.345 mM for 2,6-dimethoxyphenol (absence of Mn2+, pH not specified in the publication, temperature not specified in the publication); 0.48 mM for 2,2'-azino-bis(3-ethylbenzothiazoline-6-sulfonic acid) (absence of Mn2+, pH 3.0, temperature not specified in the publication); 0.53 mM for veratryl alcohol (presence of Mn2+, pH 4.5, temperature not specified in the publication); 0.68 mM for Mn2+ (pH not specified in the publication, temperature not specified in the publication); 0.86 mM for 2,2'-azino-bis(3-ethylbenzothiazoline-6-sulfonic acid) (presence of Mn2+, pH 3.0, temperature not specified in the publication)
kcat: 0.19 s-1 for 2,7-diaminofluorene (absence of Mn2+, pH 4.5, temperature not specified in the publication); 0.22 s-1 for syringaldazine (absence of Mn2+, pH 7.0, temperature not specified in the publication); 0.83 s-1 for 2,7-diaminofluorene (presence of Mn2+, pH 7.0, temperature not specified in the publication); 2.77 s-1 for 2,2'-azino-bis(3-ethylbenzothiazoline-6-sulfonic acid) (absence of Mn2+, pH 3.0, temperature not specified in the publication); 3.9 s-1 for Mn2+ (pH not specified in the publication, temperature not specified in the publication); 6.1 s-1 for syringaldazine (presence of Mn2+, pH 7.0, temperature not specified in the publication); 6.2 s-1 for 2,2'-azino-bis(3-ethylbenzothiazoline-6-sulfonic acid) (presence of Mn2+, pH 3.0, temperature not specified in the publication); 7.08 s-1 for veratryl alcohol (absence of Mn2+, pH 3.0, temperature not specified in the publication); 10.6 s-1 for 2,6-dimethoxyphenol (absence of Mn2+, pH not specified in the publication, temperature not specified in the publication); 26.8 s-1 for veratryl alcohol (presence of Mn2+, pH 4.5, temperature not specified in the publication); 30 s-1 for 2,6-dimethoxyphenol (presence of Mn2+, pH not specified in the publication, temperature not specified in the publication)
kcat/KM: 2.3 mM-1 s-1 for veratryl alcohol (absence of Mn2+, pH 3.0, temperature not specified in the publication); 3.3 mM-1 s-1 for syringaldazine (absence of Mn2+, pH 7.0, temperature not specified in the publication); 5.7 mM-1 s-1 for Mn2+ (pH not specified in the publication, temperature not specified in the publication); 5.8 mM-1 s-1 for 2,2'-azino-bis(3-ethylbenzothiazoline-6-sulfonic acid) (absence of Mn2+, pH 3.0, temperature not specified in the publication); 7.2 mM-1 s-1 for 2,2'-azino-bis(3-ethylbenzothiazoline-6-sulfonic acid) (presence of Mn2+, pH 3.0, temperature not specified in the publication); 21.1 mM-1 s-1 for 2,7-diaminofluorene (absence of Mn2+, pH 4.5, temperature not specified in the publication); 21.8 mM-1 s-1 for 2,7-diaminofluorene (presence of Mn2+, pH 7.0, temperature not specified in the publication); 30.7 mM-1 s-1 for 2,6-dimethoxyphenol (absence of Mn2+, pH not specified in the publication, temperature not specified in the publication); 50.6 mM-1 s-1 for veratryl alcohol (presence of Mn2+, pH 4.5, temperature not specified in the publication); 174.3 mM-1 s-1 for syringaldazine (presence of Mn2+, pH 7.0, temperature not specified in the publication); 476.2 mM-1 s-1 for 2,6-dimethoxyphenol (presence of Mn2+, pH not specified in the publication, temperature not specified in the publication)
pH optimum: 3 (and 4.2, substrate 2,2'-azino-bis(3-ethylbenzothiazoline-6-sulfonic acid), presence of Mn2+); 3 (and 6.5, substrate veratryl alcohol, absence of Mn2+); 3 (substrate 2,2'-azino-bis(3-ethylbenzothiazoline-6-sulfonic acid), absence of Mn2+); 4.2 (and 3.0, substrate 2,2'-azino-bis(3-ethylbenzothiazoline-6-sulfonic acid), presence of Mn2+); 4.5 (and 7.0, substrate 2,7-diaminofluorene, absence of Mn2+); 4.5 (substrate veratryl alcohol, presence of Mn2+); 5 (and 6.5, substrate 2,7-diaminofluorene, presence of Mn2+); 6.5 (and 3.0, substrate veratryl alcohol, absence of Mn2+); 6.5 (and 3.0, substrate veratryl alcohol, presence of Mn2+); 6.5 (and 5.0, substrate 2,7-diaminofluorene, presence of Mn2+); 7 (and 4.5, substrate 2,7-diaminofluorene, absence of Mn2+); 7 (substrate syringaldazine, absence and presence of Mn2+); 7 (substrate syringaldazine, absence of Mn2+)

Singh, R.; Grigg, J.C.; Armstrong, Z.; Murphy, M.E.; Eltis, L.D. Distal heme pocket residues of B-type dye-decolorizing peroxidase: arginine but not aspartate is essential for peroxidase activity (2012), J. Biol. Chem., 287, 10623-10630.
Organisms: Rhodococcus jostii
Protein: RHA1_ro02407 (Q0SE24)
Substrates and products: 2,2'-azino-bis(3-ethylbenzothiazoline-6-sulfonic acid) + H2O2 + H+ -> ? + H2O
Cofactors: heme
KM: 0.015 mM for H2O2 (mutant N246A, pH 5.5, 25°C); 0.027 mM for H2O2 (wild-type, pH 5.5, 25°C); 0.087 mM for H2O2 (mutant D153H, pH 5.5, 25°C); 0.46 mM for H2O2 (mutant D153A, pH 5.5, 25°C); 5 mM for H2O2 (mutant D153A/N246A, pH 5.5, 25°C)
kcat: 1.8 s-1 for H2O2 (mutant D153H, pH 5.5, 25°C); 3.2 s-1 for H2O2 (wild-type, pH 5.5, 25°C); 5.4 s-1 for H2O2 (mutant N246A, pH 5.5, 25°C); 19 s-1 for H2O2 (mutant D153A/N246A, pH 5.5, 25°C); 51 s-1 for H2O2 (mutant D153A, pH 5.5, 25°C)
kcat/KM: 4 mM-1 s-1 for H2O2 (mutant D153A/N246A, pH 5.5, 25°C); 20 mM-1 s-1 for H2O2 (mutant D153H, pH 5.5, 25°C); 110 mM-1 s-1 for H2O2 (mutant D153A, pH 5.5, 25°C); 120 mM-1 s-1 for H2O2 (wild-type, pH 5.5, 25°C); 360 mM-1 s-1 for H2O2 (mutant N246A, pH 5.5, 25°C)
Variants: D153A (mutation minimally affects the second order rate constant for Compound I formation and the specificity constant for H2O2, but substitution dramatically reduces the stability of Compound I); D153A/N246A (mutation reduces the second order rate constant for Compound I formation and the specificity constant for H2O2 less than 30fold, substitution dramatically reduces the stability of Compound I); D153H (mutant is more than an order of magnitude less reactive with H2O2 than wild-type); N246A (mutation inimally affects the second order rate constant for Compound I formation and the specificity constant for H2O2, but substitution dramatically reduces the stability of Compound I); N246H (no detectable peroxidase activity); R244L (mutation abolishes the peroxidase activity, and heme iron of the mutant shows a pH-dependent transition from high spin pH 5 to low spin pH 8.5)
Crystal structure: structural changes in the mutants D153H, D153A, R244L, N246H, N246A, D153A/N246A are confined to the distal heme environment
Names used: B-type dye-decolorizing peroxidase

Morales, M.; Mate, M.J.; Romero, A.; Martinez, M.J.; Martinez, A.T.; Ruiz-Duenas, F.J. Two oxidation sites for low redox potential substrates: a directed mutagenesis, kinetic, and crystallographic study on Pleurotus eryngii versatile peroxidase (2012), J. Biol. Chem., 287, 41053-41067.
Organisms: Pleurotus eryngii
Protein: vpl2 (O94753) (isoform Vpl2)
Substrates and products: 2 2,6-dimethoxyphenol + 2 H2O2 -> coerulignone + 2 H2O; 2,2'-azino-bis(3-ethylbenzothiazoline-6-sulfonic acid) + H2O2 -> ? + H2O; 4-hydroquinone + H2O2 -> 4-benzoquinone + H2O; catechol + H2O2 -> 2-benzoquinone + H2O; guaiacol + H2O2 -> 3,3'-dimethoxy-4,4'-biphenylquinone + H2O; presence of two independent catalytic sites for different phenols and 2,2'-azino-bis(3-ethylbenzothiazoline-6-sulfonic acid) in native enzyme, characterizedby high and low specificity constants, i.e. Km in the micromolar range and Km in the millimolar range, respcetively
KM: 0.0023 mM for 2,2'-azino-bis(3-ethylbenzothiazoline-6-sulfonic acid) (mutant P76G, high efficiency site, pH 3.5, 25°C); 0.003 mM for 2,2'-azino-bis(3-ethylbenzothiazoline-6-sulfonic acid) (wild-type, high efficiency site, pH 3.5, 25°C); 0.004 mM for 2,2'-azino-bis(3-ethylbenzothiazoline-6-sulfonic acid) (mutant K176D, high efficiency site, pH 3.5, 25°C); 0.0041 mM for 2,2'-azino-bis(3-ethylbenzothiazoline-6-sulfonic acid) (mutant F142G, high efficiency site, pH 3.5, 25°C); 0.0054 mM for 2,2'-azino-bis(3-ethylbenzothiazoline-6-sulfonic acid) (mutant K176G, high efficiency site, pH 3.5, 25°C); 0.0054 mM for 2,2'-azino-bis(3-ethylbenzothiazoline-6-sulfonic acid) (mutant K215G, high efficiency site, pH 3.5, 25°C); 0.0054 mM for 2,2'-azino-bis(3-ethylbenzothiazoline-6-sulfonic acid) (mutant P141G, high efficiency site, pH 3.5, 25°C); 0.0059 mM for 4-hydroquinone (mutant F142G, high efficiency site, pH 3.5, 25°C); 0.008 mM for 2,2'-azino-bis(3-ethylbenzothiazoline-6-sulfonic acid) (mutant K215Q, high efficiency site, pH 3.5, 25°C); 0.0103 mM for 4-hydroquinone (mutant P76G, high efficiency site, pH 3.5, 25°C); 0.0122 mM for 4-hydroquinone (mutant K215Q, high efficiency site, pH 3.5, 25°C); 0.013 mM for 4-hydroquinone (mutant K176D, high efficiency site, pH 3.5, 25°C); 0.0143 mM for 2,2'-azino-bis(3-ethylbenzothiazoline-6-sulfonic acid) (mutant E140G, high efficiency site, pH 3.5, 25°C); 0.0156 mM for 4-hydroquinone (wild-type, high efficiency site, pH 3.5, 25°C); 0.0174 mM for 4-hydroquinone (mutant K215G, high efficiency site, pH 3.5, 25°C); 0.0189 mM for 4-hydroquinone (mutant K176G, high efficiency site, pH 3.5, 25°C); 0.0194 mM for 2,2'-azino-bis(3-ethylbenzothiazoline-6-sulfonic acid) (mutant E140G/P141G, high efficiency site, pH 3.5, 25°C); 0.0194 mM for 2,2'-azino-bis(3-ethylbenzothiazoline-6-sulfonic acid) (mutant E140G/P141G, low efficiency site, pH 3.5, 25°C); 0.0205 mM for 4-hydroquinone (mutant E140G, high efficiency site, pH 3.5, 25°C); 0.0251 mM for 4-hydroquinone (mutant E140G/K176G, high efficiency site, pH 3.5, 25°C); 0.034 mM for catechol (mutant E140G/W164S/K176G, pH 3.5, 25°C); 0.036 mM for 2,6-dimethoxyphenol (mutant P76G, high efficiency site, pH 3.5, 25°C); 0.0362 mM for 4-hydroquinone (mutant E140G/P141G/K176G, high efficiency site, pH 3.5, 25°C); 0.038 mM for 2,6-dimethoxyphenol (mutant K176D, high efficiency site, pH 3.5, 25°C); 0.0397 mM for 4-hydroquinone (mutant E140G/P141G, high efficiency site, pH 3.5, 25°C); 0.04 mM for 4-hydroquinone (mutant P141G, high efficiency site, pH 3.5, 25°C); 0.058 mM for 2,6-dimethoxyphenol (mutant K215G, high efficiency site, pH 3.5, 25°C); 0.065 mM for 2,6-dimethoxyphenol (mutant F142G, high efficiency site, pH 3.5, 25°C); 0.066 mM for 2,6-dimethoxyphenol (mutant E140G, high efficiency site, pH 3.5, 25°C); 0.078 mM for 2,6-dimethoxyphenol (mutant K215Q, high efficiency site, pH 3.5, 25°C); 0.078 mM for 2,6-dimethoxyphenol (wild-type, high efficiency site, pH 3.5, 25°C); 0.0836 mM for 2,2'-azino-bis(3-ethylbenzothiazoline-6-sulfonic acid) (mutant K215G, low efficiency site, pH 3.5, 25°C); 0.1 mM for 2,6-dimethoxyphenol (mutant K176G, high efficiency site, pH 3.5, 25°C); 0.104 mM for 2,6-dimethoxyphenol (mutant E140G/P141G, high efficiency site, pH 3.5, 25°C); 0.119 mM for 2,6-dimethoxyphenol (mutant E140G/P141G/K176G, high efficiency site, pH 3.5, 25°C); 0.155 mM for 2,6-dimethoxyphenol (mutant P141G, high efficiency site, pH 3.5, 25°C); 0.189 mM for 2,6-dimethoxyphenol (mutant E140G/K176G, high efficiency site, pH 3.5, 25°C); 0.305 mM for 2,2'-azino-bis(3-ethylbenzothiazoline-6-sulfonic acid) (mutant E140G, low efficiency site, pH 3.5, 25°C); 0.38 mM for 4-hydroquinone (mutant F142G, low efficiency site, pH 3.5, 25°C); 0.383 mM for 2,2'-azino-bis(3-ethylbenzothiazoline-6-sulfonic acid) (mutant K176G, low efficiency site, pH 3.5, 25°C); 0.41 mM for 4-hydroquinone (mutant E140G/P141G/K176G, low efficiency site, pH 3.5, 25°C); 0.42 mM for 4-hydroquinone (mutant K176D, low efficiency site, pH 3.5, 25°C)